Mfsd6l, SPACA1 mouse PMID:38909778
GO-CAM causal activity model. Organism: Mus musculus.

Activities:
1. activity of Mfsd6l [mutant phenotype: PMID 38909778]
   is causally upstream of or within spermatogenesis [mutant phenotype: PMID 38909778]

2. activity of Mfsd6l [mutant phenotype: PMID 38909778]
   is causally upstream of or within single fertilization [mutant phenotype: PMID 38909778]

3. activity of Mfsd6l [mutant phenotype: PMID 38909778]
   is causally upstream of or within flagellated sperm motility [mutant phenotype: PMID 38909778]

4. activity of Mfsd6l [mutant phenotype: PMID 38909778]
   is causally upstream of or within acrosome assembly [mutant phenotype: PMID 38909778]

5. activity of Mfsd6l [mutant phenotype: PMID 38909778]
   is causally upstream of or within spermatid development [mutant phenotype: PMID 38909778]

6. activity of Mfsd6l [mutant phenotype: PMID 38909778]
   is causally upstream of or within gene expression [mutant phenotype: PMID 38909778]

7. protein binding, enabled by Mfsd6l [physical interaction: PMID 38909778]

8. protein binding, enabled by Spaca1 [physical interaction: PMID 38909778]

Gene products: Mfsd6l, Spaca1